MNXR164799: reaction in the MetaNetX namespace

Reaction: (3S)-3-hydroxycyclohexane-1-carbonyl-CoA = cyclohex-2-ene-1-carbonyl-CoA + H2O
Mass and charge balanced.
Compounds:
- (3S)-3-hydroxycyclohexane-1-carbonyl-CoA (MNXM747786; chebi:144831), C28H42N7O18P3S, charge -4, SMILES CC(C)(COP(=O)([O-])OP(=O)([O-])OC[C@H]1O[C@@H](N2C=NC3=C2N=CN=C3N)[C@H](O)[C@@H]1OP(=O)([O-])[O-])[C@@H](O)C(=O)NCCC(=O)NCCSC(=O)C1CCC[C@H](O)C1
- cyclohex-2-ene-1-carbonyl-CoA (MNXM819364; metacycM:CPD-22109), C28H40N7O17P3S, charge -4, SMILES CC(C)(COP(=O)([O-])OP(=O)([O-])OC[C@H]1O[C@@H](N2C=NC3=C2N=CN=C3N)[C@H](O)[C@@H]1OP(=O)([O-])[O-])[C@@H](O)C(=O)NCCC(=O)NCCSC(=O)C1C=CCCC1
- H2O (WATER; mnx:WATER), H2O, charge 0, SMILES [H]O[H]

The same reaction in each source database:
- MetaCyc RXN-20422: (3S)-3-hydroxycyclohexane-1-carbonyl-CoA => cyclohex-2-ene-1-carbonyl-CoA + H2O
